Reaction: isonocardicin A (MNXM732872) = nocardicin A (MNXM736791)
Mass and charge balanced.

The same reaction in each source database:
- KEGG: Isonocardicin A <=> Nocardicin A
- Rhea: isonocardicin A = nocardicin A
- ModelSEED: Isonocardicin A = Nocardicin A

Names: nocardicin-A epimerase; isonocardicin-A epimerase; Isonocardicin A epimerase; R03073; isonocardicin A epimerase
EC numbers: 5.1.1.14 (nocardicin-A epimerase)
Source identifiers: KEGG R03073, Rhea 22792, ModelSEED rxn02206
MetaNetX MNXR148001
